Extracellular exchange in Escherichia coli C
Subsystem of iEC1344_C, a genome-scale metabolic model of Escherichia coli C. It holds 336 reactions.
The model file names no subsystems; reactions are grouped by the subsystem or pathway that their identifiers have in BiGG, VMH, KEGG or MetaCyc, so a group may be only a fragment of its pathway.

Boundary reactions, extracellular space, leaves the system: Chloramphenicol; CMP; Core oligosaccharide lipid A; Core oligosaccharide lipid A diphosphate; Coprogen; Coprogen unloaded (no Fe(III)); L-Carnitine; D-Carnitine; Cytosine; D-Gluconate; Cu+; D-Glucarate; D-Glucuronate; D-Glucuronate 1-phosphate; L-Glutamine; L-Glutamate; Hydrogen cyanide; Glycine; D-Glyceraldehyde; Glycine betaine; Glycerol; (R)-Glycerate; Glycerol 2-phosphate; Glycerol 3-phosphate; Glycolate; GMP; Guanosine; Oxidized glutathione; Reduced glutathione; GTP; Guanine; Hydrogen; (R)-Propane-1,2-diol; (S)-Propane-1,2-diol; 1,4-alpha-D-glucan; 1,5-Diaminopentane; 2',3'-Cyclic AMP; 2',3'-Cyclic CMP; 2',3'-Cyclic GMP; 2',3'-Cyclic UMP; 2,3-diaminopropionate; Meso-2,6-Diaminoheptanedioate; 2-Dehydro-3-deoxy-D-gluconate; Hydrogen peroxide; Hydrogen sulfide; Hepta-acylated core oligosaccharide lipid A (E. coli); Hepta-acylated KDO(2)-lipid (A); Hexadecanoate (n-C16:0); 3,4-Dihydroxyphenylacetaldehyde; 3 AMP; Hexadecenoate (n-C16:1); 3 CMP; Cyanate; Guanosine 3 phosphate; 3-hydroxycinnamic acid; 3-Hydroxypropanoate; 3-(3-hydroxy-phenyl)propionate; 3 UMP; 4-Aminobutanoate; Mercury charged 2; L-Histidine; L-Homoserine; Hexanoate (n-C6:0); Hypoxanthine; 4-Hydroxyphenylacetaldehyde; 5-Dehydro-D-gluconate; 5-Methylthio-D-ribose; L-alanine-D-glutamate; D-Cysteine; L-alanine-D-glutamate-meso-2,6-diaminoheptanedioate; L-Cysteine; L-alanine-D-glutamate-meso-2,6-diaminoheptanedioate-D-alanine; Cytidine; L-alanine-L-glutamate; Acetate; L-Idonate; L-Isoleucine; Deoxyadenosine; IMP; Indole; Acetoacetate; Acetaldehyde; N-Acetyl-D-galactosamine; Myo-Inositol; DAMP; Inosine; Isethionic acid; N-Acetyl-D-galactosamine 1-phosphate; N-Acetyl-D-glucosamine; N-Acetyl-D-glucosamine 1-phosphate; N-Acetyl-D-mannosamine; N-Acetylmuramate; N-Acetylneuraminate; KDO(2)-lipid IV(A); D-Lactate; L-Lactate; 4-Amino-4-deoxy-L-arabinose modified core oligosaccharide lipid A; Lactose; O-Acetyl-L-serine; Decanoate (n-C10:0); Adenine; Adenosine; Adenosylcobalamin; L-Leucine; KDO(2)-lipid (A); Cold adapted KDO(2)-lipid (A); Silver; DCMP; Agmatine; Lipoate; Deoxycytidine; L-Lysine; L-Lyxose; 2-Oxoglutarate; Beta-Alanine; D-Alanine; D-Malate; L-Alanine; L-Malate; Dodecanoate (n-C12:0); Maltose; Maltohexaose; D-Alanyl-D-alanine; D-Allose; Allantoin; Maltopentaose; DGMP; Maltotriose; Maltotetraose; D-Mannose; D-Mannose 6-phosphate; 2(alpha-D-Mannosyl)-D-glycerate; AMP; N-Acetyl-D-glucosamine(anhydrous)N-Acetylmuramic acid; L-Arabinose; Arbutin; Aerobactin minus Fe3; Melibiose; Methanol; Aerobactin; D-Methionine; L-Arginine; Deoxyguanosine; L-Ascorbate; L-Asparagine; Arsenite; L-Methionine; L-methionine-R-sulfoxide; L-Methionine Sulfoxide; Minocycline.

Boundary reactions, extracellular space, leaves the system: L-Aspartate; Biotin; Dihydroxyacetone; Butyrate (n-C4:0); Myo-Inositol hexakisphosphate; S-Methyl-L-methionine; Butanesulfonate; DIMP C10H12N4O7P; Cobinamide; D-Mannitol; Methanesulfonate; Deoxyinosine; Nitrous oxide; Nicotinate; Cadmium; Cys Gly; Choline; N,N'-diacetylchitobiose; Citrate; NMN; Dimethyl sulfide; Nitric oxide; Nitrite; Dimethyl sulfoxide; Nitrate; Novobiocin; Dopamine; (O16 antigen)x4 core oligosaccharide lipid A; Doxorubicin; Superoxide anion; L-Valine; DTMP; Xanthine; Octadecanoate (n-C18:0); Octadecenoate (n-C18:1); Octanoate (n-C8:0); Xanthosine 5'-phosphate; Xanthosine; Ornithine; DUMP; Orotate; Phenylacetaldehyde; D-Xylose; L-Xylulose; Phenethylamine; L-Phenylalanine; Protoheme; (R)-Pantothenate; Propionate (n-C3:0); Propanal; Phenylpropanoate; Deoxyuridine; Phosphonate; L-Proline; L-Prolinylglycine; Psicoselysine; (enterobacterial common antigen)x4 core oligosaccharide lipid A; O-Phospho-L-serine; Putrescine; Pyridoxamine; Pyridoxal; Pyridoxine; Pyruvate; Quinate; Alpha-D-Ribose 5-phosphate; Rifampin; D-Ribose; L-Rhamnose; Phosphoethanolamine KDO(2)-lipid (A); D-Sorbitol; D-Serine; L-Serine; Enterochelin; Shikimate; Ethanolamine; Sulfur dioxide; Sulfite; Ethanesulfonate; Spermidine; Succinate; Sucrose; Sulfoacetate; Ethanol; D-tartrate; L-tartrate; D-Fructose 6-phosphate; Taurine; Thiocyanate; Thiamin; L-Threonine; Formaldehyde; L-Threonine O-3-phosphate; Thymine; Thymidine; Trimethylamine; Trimethylamine N-oxide; Trehalose; L-Tryptophan; Thiosulfate; Tetradecanoate (n-C14:0); Tetradecenoate (n-C14:1); Tetracycline; Tyramine; Fe(III)dicitrate; L-Tyrosine; Phosphotyrosine; UDP-N-acetyl-D-glucosamine; UDP-N-acetyl-D-galactosamine; UDPglucose; UDPgalactose; Ferric 2,3-dihydroxybenzoylserine; UDP-D-glucuronate; UMP; Uracil; Fe(III)hydroxamate; Urea; Uridine; Fe(III)hydoxamate, unloaded; Ferrichrome; Ferrichrome minus Fe(III); Fe-enterobactin; Generic ferrioxamine-Fe-III; Ferroxamine minus Fe(3); Formate; D-Fructose; Fructoselysine; D-Fructuronate; L-Fucose; Fumarate; Fusidic acid; D-Glucose 1-phosphate; Sn-Glycero-3-phosphocholine; Sn-Glycero-3-phosphoethanolamine; Glycerophosphoglycerol; Sn-Glycero-3-phospho-1-inositol; Glycerophosphoserine; D-Glucose 6-phosphate; D-Galactose; Beta D-Galactose; Alpha-D-Galactose 1-phosphate; D-Galactarate; D-Galactonate; L-Galactonate; Galactitol; D-Galacturonate; D-Glucosamine; D-Glucosamine 6-phosphate; Gamma-butyrobetaine; GDP; 3 Hydroxyphenylacetic acid.

Boundary reactions, extracellular space, leaves the system: 3 Nitrotyramine; 4 Hydroxyphenylacetic acid; 6 Aminopenicillanic acid; Cellobiose; D Galactosamine; 2 3 2'3' Tetrakis beta hydroxymyristoyl D glucosaminyl 1 6 beta D glucosamine 1 4' bisphosphate; O6 antigen x4 core oligosaccharide lipid A; Penicillin G; Raffinose; Salicin; D Arabinose.

Boundary reactions, extracellular space, both ways: CO2; Co2+; D-Glucose; Copper; H+; H2O; Potassium; Magnesium; Manganese; Calcium; Molybdate; Sodium; Ammonium; Cob(I)alamin; Chloride; Nickel; O2; Zinc; Phosphate; Selenate; Selenite; Sulfate; Fe2+; Iron (Fe3+); Tungstate.